CHD4: innate immunity interactions
Curated in InnateDB. Organism: Homo sapiens.

- EED interacts with CHD4 (physical association). anti bait coimmunoprecipitation, epithelial cell, prostate gland, PMID 24457600; affinity chromatography technology, PMID 24457600
- RNF2 interacts with CHD4 (physical association). anti bait coimmunoprecipitation, epithelial cell, prostate gland, PMID 24457600; affinity chromatography technology, PMID 24457600
- SUZ12 interacts with CHD4 (physical association). anti bait coimmunoprecipitation, epithelial cell, prostate gland, PMID 24457600; affinity chromatography technology, PMID 24457600
- ZNF219 interacts with CHD4 (physical association). anti tag coimmunoprecipitation, epithelial cell, embryonic kidney cell line, PMID 26186194
- ZNF524 interacts with CHD4 (physical association). anti tag coimmunoprecipitation, epithelial cell, embryonic kidney cell line, PMID 26186194